MNXR207223: reaction in the MetaNetX namespace

Reaction: (2S)-hydroxybutanoate (MNXM1363881) [side 1] + formate (MNXM39) [side 2] = (2S)-hydroxybutanoate (MNXM1363881) [side 2] + formate (MNXM39) [side 1]
Mass and charge balanced. Transport between compartments.
Compounds:
- (2S)-hydroxybutanoate (MNXM1363881; chebi:73709), C4H7O3, charge -1, SMILES CC[C@H](O)C(=O)[O-]
- formate (MNXM39; chebi:15740), CHO2, charge -1, SMILES [H]C(=O)[O-]

The same reaction in each source database:
- VMH r2088: 2-Hydroxybutyrate [cytosol] + Formate [extracellular] => 2-Hydroxybutyrate [extracellular] + Formate [cytosol]
